Relations of Homo sapiens UVSSA in Comparative Toxicogenomics Database, through Pathway Commons

UVSSA is affected by 2,2',5,5'-tetrachlorobiphenyl [PMID 36804509]; 2-palmitoylglycerol [PMID 37199045]; Aflatoxin B2 alpha [PMID 30157460]; Arsenic [PMID 21291286]; FR900359 [PMID 37730182]; N(alpha)-methyl-L-tryptophan [PMID 31054353]; aflatoxin B1 [PMID 30157460]; benzo[a]pyrene [PMID 30157460]; benzo[e]pyrene [PMID 30157460]; cisplatin [PMID 27594783]; gold molecular entity [PMID 34973136]; methapyrilene [PMID 30157460]; methotrexate [PMID 17400583, 24449571]; ozone [PMID 35430440]; paracetamol [PMID 21420995]; pentanal [PMID 26079696]; perfluorooctane-1-sulfonic acid [PMID 27153767]; sunitinib [PMID 31533062]; testosterone [PMID 33359661]; valproic acid [PMID 29154799].